Pathway: 2-deoxy-D-ribose 1-phosphate degradation
Organism: Treponema denticola (strain ATCC 35405 / DSM 14222 / CIP 103919 / JCM 8153 / KCTC 15104)

Class: Carbohydrate degradation

Sub-pathway: D-glyceraldehyde 3-phosphate and acetaldehyde from 2-deoxy-alpha-D-ribose 1-phosphate
Step 2 of 2: Deoxyribose-phosphate aldolase, gene deoC (TDE_0448), UniProt Q73QJ5, EC 4.1.2.4
  2-deoxy-D-ribose 5-phosphate = D-glyceraldehyde 3-phosphate + acetaldehyde [RHEA:12821]
  Location: Cytoplasm
  Evidence for the pathway: by sequence model
